PHKB: pathway-derived functional interactions
Reactome functional interaction network. Organism: Homo sapiens.

- PHKB acts on [catalysis] PYGB, PYGL, PYGM.
- PHKB is acted on by [catalysis] PRKACA, PRKACB, PRKACG.
- PHKB is functionally linked, without direction, to [same complex] CALM3, PHKA1, PHKA2, PHKG1, PHKG2.